Bax homooligomeric complex, after apoptotic stimulation (Apoptosis regulator BAX, BAX, UniProt Q07812)

Organism: Homo sapiens

Function:
Plays a role in the mitochondrial apoptotic process. Under normal conditions, BAX is largely cytosolic via constant retrotranslocation from mitochondria to the cytosol mediated by BCL2L1/Bcl-xL, which avoids accumulation of toxic BAX levels at the mitochondrial outer membrane (MOM) (PubMed:21458670). Under stress conditions, undergoes a conformation change that causes translocation to the mitochondrion membrane, leading to the release of cytochrome c that then triggers apoptosis. Promotes activation of CASP3, and thereby apoptosis.